A compound

Properties:
Formula: C18H32O3
Exact mass: 296.2351
Mol weight: 296.44

Reactions:
Linoleate + Oxygen + NADPH + H+ <=> this compound + NADP+ + H2O (R07056, EC 1.14.14.1, 1.14.14.-)
this compound + H2O <=> 12,13-DHOME (R07121, EC 3.3.2.-)

Pathways:
Linoleic acid metabolism (map00591)
Metabolic pathways (map01100)

Classification:
Lipids > FA  Fatty acyls > FA02 Octadecanoids > FA0200 Other Octadecanoids

Name of this compound: 12(13)-EpOME
KEGG compound C14826
Also called: (12R,13S)-(9Z)-12,13-Epoxyoctadecenoic acid

Cross-references:
PubChem: 17395824
LIPIDMAPS: LMFA02000038
PDB-CCD: T25[PDBj]
NIKKAJI: J532.640K
